# Rdh11, retinol dehydrogenase 11 (Mus musculus)

Lipid-related gene in the LIPID MAPS Proteome Database (LMP002591). Gene ID 17252. UniProt Q9QYF1.

Synonyms: 2610319N22Rik; AI428145; AU045252; Arsdr1; C85936; CGI-82; HCBP12; M42C60; Mdt1; Psdr1; SCALD; UBE-1c1; Ube-1c
Alternate names: retinol dehydrogenase 11; ralR1; all-trans and 9-cis; retinal reductase 1; ubiquitously expressing; short-chain aldehyde dehydrogenase; cell line MC/9.IL4-derived protein 1; short-chain dehydrogenase/reductase 1; cell line MC/9.IL4 derived transcript 1; prostate short-chain dehydrogenase/reductase 1; androgen-regulated short-chain dehydrogenase/reductase 1
Map Location: 12 C3 12 35.51 cM
EC Number: 1.1.1.300
Catalytic Activity: All-trans-retinol + NADP(+) = all-trans- retinal + NADPH.
Function: Exhibits an oxidoreductive catalytic activity towards retinoids. Most efficient as an NADPH-dependent all-trans-retinal reductase. Also involved in the metabolism of short-chain aldehydes.
Ptm: Not glycosylated. {ECO:0000250}.
Similarity: Belongs to the short-chain dehydrogenases/reductases (SDR) family. {ECO:0000305}.
Subcellular Location: Endoplasmic reticulum membrane {ECO:0000250}; Single-pass type II membrane protein {ECO:0000250}.
Tissue Specificity: Expressed at higher level in liver and testis. Expressed at lower levels in smooth muscle, thymus, submaxillary gland and epididymis. In testis, expression is restricted to pachytene spermatocytes. Also expressed in four layers of the retina, including the outer segment of rods and cones.
KEGG pathways: Metabolic pathways; Retinol metabolism
Reactome pathways: Retinoid metabolism and transport; The canonical retinoid cycle in rods (twilight vision)
GO function: NADP-retinol dehydrogenase activity (ISO); retinol dehydrogenase activity (ISS)
GO process: adaptation of rhodopsin mediated signaling (IMP); retinal metabolic process (ISO); retinol metabolic process (ISS)
GO component: endoplasmic reticulum (IEA); integral component of membrane (IEA); intracellular (ISS); photoreceptor inner segment (IDA)
Domains: Glucose/ribitol dehydrogenase; NAD(P)-binding domain; Short-chain dehydrogenase/reductase SDR